Coenzyme A biosynthesis in Bacillus anthracis

Class: Cofactor biosynthesis

Sub-pathway: CoA from (R)-pantothenate
Step 1 of 5: Type II pantothenate kinase, gene coaW (BA_2901), UniProt Q81PB2, EC 2.7.1.33
  (R)-pantothenate + ATP = (R)-4'-phosphopantothenate + ADP + H(+) [RHEA:16373]
  Location: Cytoplasm
  Evidence for the pathway: by sequence model
Step 1 of 5: Type III pantothenate kinase, gene coaX (BA_0065), UniProt Q81VX4, EC 2.7.1.33
  (R)-pantothenate + ATP = (R)-4'-phosphopantothenate + ADP + H(+) [RHEA:16373]
  Cofactors: NH4(+), K(+)
  Location: Cytoplasm
  Evidence for the pathway: by sequence model
Step 4 of 5: Phosphopantetheine adenylyltransferase, gene coaD (BA_4139), UniProt Q81W43, EC 2.7.7.3
  (R)-4'-phosphopantetheine + ATP + H(+) = 3'-dephospho-CoA + diphosphate [RHEA:19801]
  Cofactors: Mg(2+)
  Location: Cytoplasm
  Function: Reversibly transfers an adenylyl group from ATP to 4'-phosphopantetheine, yielding dephospho-CoA (dPCoA) and pyrophosphate.
  Evidence for the pathway: by sequence model
Step 5 of 5: Dephospho-CoA kinase, gene coaE (BA_4828), UniProt Q6HSG2, EC 2.7.1.24
  3'-dephospho-CoA + ATP = ADP + CoA + H(+) [RHEA:18245]
  Location: Cytoplasm
  Function: Catalyzes the phosphorylation of the 3'-hydroxyl group of dephosphocoenzyme A to form coenzyme A.
  Evidence for the pathway: by sequence model
